Pathway figure: Mechanistic experiments and proposed mechanism
Paper: Electro-induced C-H/S-H cross-coupling for the functionalization/macrocyclization of cysteine-containing peptides. Fang Xiang, et al. Nat Commun. 2025;16(NA). PMC12575697, F6

Caption: a Employing ESI-MS to monitor the reaction process. b Preliminary mechanism studies. c Proposed mechanism, metal-mediated halogen atom transfer pathway (Path A) and radical-radical coupling pathway (Path B)
